Curated chemical-gene interactions, Comparative Toxicogenomics Database
Organism: Homo sapiens

The compound results in decreased activity of protein:
- IL24 (PMID 14678967)
- SLC25A5 (PMID 26746582)

The compound results in increased expression of mRNA:
- ADIPOQ (PMID 25786526)

The compound analog results in increased activity of protein:
- PPARG (PMID 25786526)

The compound results in increased activity of protein:
- PPARG (PMID 25786526)

Interactions in context:
- the compound inhibits the reaction [Leflunomide results in increased expression of ATF4 protein] (PMID 29427785)
- the compound inhibits the reaction [Leflunomide results in increased expression of DDIT3 protein] (PMID 29427785)
- the compound inhibits the reaction [N-caproylsphingosine results in increased expression of ICAM1 mRNA] (PMID 12952965)

Effects on cell and tissue processes:
- the compound inhibits the reaction [Capsaicin results in increased apoptotic process], in Kidney, Cells (PMID 14550768)
- [the compound results in increased autophagy] which results in increased autophagosome, in Neutrophils (PMID 39730015)
- the compound results in increased autophagy, in Neutrophils (PMID 39730015)
- the compound inhibits the reaction [Acetaminophen promotes the reaction [Staurosporine results in increased cell death]], in Brain, Cell Line, Tumor (PMID 17245372)
- the compound inhibits the reaction [Staurosporine results in increased cell death], in Brain, Cell Line, Tumor (PMID 17245372)
- [the compound co-treated with Galactose] results in decreased cellular metabolic process, in Kidney Tubules, Proximal, Epithelial Cells, Cell Line, Transformed (PMID 37154957)
- [the compound co-treated with Galactose] results in decreased cellular respiration, in Kidney Tubules, Proximal, Epithelial Cells, Cell Line, Transformed (PMID 37154957)
- the compound inhibits the reaction [Leflunomide results in increased negative regulation of ATP biosynthetic process], in Hep G2 Cells (PMID 29427785)
- the compound inhibits the reaction [teriflunomide results in increased negative regulation of ATP biosynthetic process], in Hep G2 Cells (PMID 29427785)
- 3-methyladenine inhibits the reaction [the compound results in increased neutrophil extracellular trap], in Neutrophils (PMID 39730015)
- 4,4,',4'',4'''-(carbonylbis(imino-5,1,3-benzenetriylbis(carbonylimino)))tetrakis(benzene-1,3-disulfonate) inhibits the reaction [the compound results in increased neutrophil extracellular trap], in Neutrophils (PMID 39730015)
- 4-(4-fluorophenyl)-2-(4-hydroxyphenyl)-5-(4-pyridyl)imidazole inhibits the reaction [the compound results in increased neutrophil extracellular trap], in Neutrophils (PMID 39730015)
- the compound results in increased neutrophil extracellular trap, in Neutrophils (PMID 39730015)
- N-alpha-benzoyl-N5-(2-chloro-1-iminoethyl)-L-ornithine amide inhibits the reaction [the compound results in increased neutrophil extracellular trap], in Neutrophils (PMID 39730015)
- Sirolimus promotes the reaction [the compound results in increased neutrophil extracellular trap], in Neutrophils (PMID 39730015)
- U 0126 inhibits the reaction [the compound results in increased neutrophil extracellular trap], in Neutrophils (PMID 39730015)
- Wortmannin inhibits the reaction [the compound results in increased neutrophil extracellular trap], in Neutrophils (PMID 39730015)
- the compound inhibits the reaction [Leflunomide results in increased positive regulation of cell death], in Hep G2 Cells (PMID 29427785)
- the compound inhibits the reaction [teriflunomide results in increased positive regulation of cell death], in Hep G2 Cells (PMID 29427785)
- the compound inhibits the reaction [Leflunomide results in increased positive regulation of mitochondrial depolarization], in Hep G2 Cells (PMID 29427785)
- the compound inhibits the reaction [teriflunomide results in increased positive regulation of mitochondrial depolarization], in Hep G2 Cells (PMID 29427785)
- the compound inhibits the reaction [Bortezomib results in decreased regulation of mitochondrial membrane potential], in Pancreas, Cell Line, Tumor (PMID 16446371)
- the compound inhibits the reaction [Camptothecin results in decreased regulation of mitochondrial membrane potential], in Cervix Uteri, HeLa Cells (PMID 10896673)
- the compound inhibits the reaction [Simvastatin results in decreased regulation of mitochondrial membrane potential], in Prostate, Cell Line, Tumor (PMID 18679777)

Compound: Bongkrekic Acid (MeSH D001865)
